RbsR regulon
Pseudomonas syringae pv. tomato str. DC3000, RegPrecise 3

Biological process: Ribose utilization
Effector: Ribose
Regulator family: LacI
Regulator locus tag: PSPTO2370
Regulog: RbsR - Pseudomonadaceae
Regulator type: Transcription factor
Regulation mode: repressor
Size: 7 genes in 1 operons
Method: comparative genomics reconstruction; positions are relative to the first gene's start codon

Regulated operons:
- rbsB-rbsA-rbsC-rbsR-rbsK-rbsD-uriH. Site: CCTCGCAAACGTTTGCGTGT at -84 (score 6.6). Genes: rbsB (PSPTO2367): Ribose ABC transport system, periplasmic ribose-binding protein RbsB (TC 3.A.1.2.1); rbsA (PSPTO2368): Ribose ABC transport system, ATP-binding protein RbsA (TC 3.A.1.2.1); rbsC (PSPTO2369): Ribose ABC transport system, permease protein RbsC (TC 3.A.1.2.1); rbsR (PSPTO2370): Transcriptional repressor of ribose utilization, LacI family; rbsK (PSPTO2371): Ribokinase (EC 2.7.1.15); rbsD (PSPTO2372): D-ribose pyranase (D-ribose mutarotase) (EC 5.5.1.n1); uriH (PSPTO2373): Inosine-uridine preferring nucleoside hydrolase (EC 3.2.2.1).
